Calcimycin
Canis lupus familiaris, Comparative Toxicogenomics Database, MeSH D000001

Effects on cell and tissue processes:
- Calcimycin results in increased histamine secretion mediated by immunoglobulin, in Mast Cells, Tumor Cells, Cultured (PMID 7682786)
- Calcimycin results in increased histamine secretion mediated by immunoglobulin, in Skin, Mast Cells (PMID 9055977)
- Ketotifen inhibits the reaction [Calcimycin results in increased histamine secretion mediated by immunoglobulin], in Skin, Mast Cells (PMID 9055977)
- Loratadine inhibits the reaction [Calcimycin results in increased histamine secretion mediated by immunoglobulin], in Skin, Mast Cells (PMID 9055977)
- Terfenadine inhibits the reaction [Calcimycin results in increased histamine secretion mediated by immunoglobulin], in Skin, Mast Cells (PMID 9055977)
- [Tetradecanoylphorbol Acetate co-treated with Calcimycin] results in increased histamine secretion mediated by immunoglobulin, in Mast Cells (PMID 2468293)
- Calcimycin results in increased vasodilation, in Mesenteric Arteries (PMID 1539857)
- Sevoflurane inhibits the reaction [Calcimycin results in increased vasodilation], in Mesenteric Arteries (PMID 1539857)
